poly(glycerol phosphate) wall teichoic acid biosynthesis

Organisms with evidence: Staphylococcus aureus, Bacillus subtilis subsp. subtilis str. 168, Bacillus spizizenii str. W23, Streptococcus pneumoniae, Streptomyces sp. XZQH13, Escherichia coli str. K-12 substr. MG1655, Escherichia coli
Source: MetaCyc
The source copy stores no step order; order and directions below are inferred from shared metabolites.

Steps:
1. sn-glycerol 3-phosphate + CTP + H+ => CDP-glycerol + diphosphate (EC 2.7.7.39; 2.7.7.39-RXN)
   enzyme: glycerol-3-phosphate cytidylyltransferase [Staphylococcus aureus], encoded by tarD (Q57197)
   enzyme: glycerol-3-phosphate cytidylyltransferase, gene not recorded
   enzyme: glycerol-3-phosphate cytidylyltransferase [Bacillus subtilis], encoded by tagD (BSU35740); activated by Co2+ (allosteric), Mg2+ (allosteric), Fe2+ (allosteric), Mn2+ (allosteric); inhibited by Cd2+, Zn2+, Cu2+, Sn2+, Hg2+; located in cytosol
   enzyme: glycerol-3-phosphate cytidylyltransferase [Bacillus subtilis], encoded by tarD
2. ManNAc-GlcNAc-PP-undecaprenol + CDP-glycerol => H+ + Gro-P-ManNAc-GlcNAc-PP-undecaprenol + CMP (EC 2.7.8.44; TEICHOICSYN3-RXN)
   enzyme: teichoic acid glycerol-phosphate primase [Bacillus subtilis], encoded by tagB (BSU35760); located in plasma membrane (sensu Gram-positive Bacteria)
   enzyme: teichoic acid glycerol-phosphate primase [Bacillus subtilis], encoded by tarB (BSUW23_17560)
   enzyme: teichoic acid glycerol-phosphate primase [Staphylococcus aureus], encoded by tarB (SAOUHSC_00643)
   follows step 12
3. Gro-P-ManNAc-GlcNAc-PP-undecaprenol + CDP-glycerol => (Gro-P)n-Gro-P-ManNAc-GlcNAc-PP-undecaprenol + CMP (EC 2.7.8.12; TEICHOICSYN4-RXN)
   enzyme: teichoic acid poly(glycerol phosphate) polymerase [Bacillus subtilis], encoded by tagF (BSU35720); located in plasma membrane (sensu Gram-positive Bacteria)
   enzyme: teichoic acid glycerol-phosphate transferase [Bacillus subtilis], encoded by tarF (BSUW23_17545)
   follows step 1
4. UDP-α-D-glucose + (Gro-P)n-Gro-P-ManNAc-GlcNAc-PP-undecaprenol => [(2-Glc)-Gro-P]n-Gro-P-ManNAc-GlcNAc-PP-undecaprenol + UDP + H+ (EC 2.4.1.52; TEICHOICSYN5-RXN)
   enzyme: poly(glycerol-phosphate) α-glucosyltransferase [Bacillus subtilis], encoded by tagE (BSU35730); activated by Mg2+ (allosteric); located in cytosol
5. [(2-Glc)-Gro-P]n-Gro-P-ManNAc-GlcNAc-PP-undecaprenol + ATP + H2O => [(2-Glc)-Gro-P]n-Gro-P-ManNAc-GlcNAc-PP-undecaprenol [out] + ADP + phosphate + H+ (EC 7.5.2.4; RXN-18028)
   enzyme: poly(glycerol phosphate) teichoic acid transporter, gene not recorded
6. ATP + D-alanine + a holo [D-alanyl carrier protein] => a D-alanyl-[D-alanyl carrier protein] + AMP + diphosphate (EC 6.2.1.54; RXN-18014)
   enzyme: D-alanine--[D-alanyl carrier protein] ligase [Streptococcus pneumoniae], encoded by dltA (spr1982)
   enzyme: D-alanine--[D-alanyl carrier protein] ligase [Staphylococcus aureus], encoded by dltA (SAOUHSC_00869)
   enzyme: D-alanine--[D-alanyl carrier protein] ligase [Streptomyces sp. XZQH13], encoded by astC (A0A023J9T3)
   enzyme: D-alanine--[D-alanyl carrier protein] ligase [Bacillus subtilis], encoded by dltA (BSU38500); located in cytosol
   enzyme: D-alanine--[D-alanine carrier protein] ligase [Bacillus subtilis], encoded by dltA (E0TWR6)
   follows step 7
7. a D-alanyl-[D-alanyl carrier protein] + an L-1-phosphatidyl-sn-glycerol [out] => 2-O-D-alanyl-1-O-phosphatidylglycerol [out] + a holo [D-alanyl carrier protein] (EC 2.3.2.M5; RXN-18013)
   enzyme: D-alanine carrier protein:PG D-alanyltransferase [Bacillus subtilis], encoded by dltD (E0TWR9), dltD (BSU38530)
   enzyme: D-alanine carrier protein:PG D-alanyltransferase [Streptococcus pneumoniae], encoded by dltD (Q8DN13)
   enzyme: D-alanine carrier protein:PG D-alanyltransferase [Staphylococcus aureus], encoded by dltD (SAOUHSC_00872)
   follows step 8
8. 2-O-D-alanyl-1-O-phosphatidylglycerol + [(2-Glc)-Gro-P]n-Gro-P-ManNAc-GlcNAc-PP-undecaprenol => an L-1-phosphatidyl-sn-glycerol + a polyisoprenyl-major wall teichoic acid (B. subtilis 168) (EC 2.3.1.M32; 6.3.2.16-RXN)
   enzyme: PG:teichoic acid D-alanyltransferase [Bacillus subtilis], encoded by dltB (BSU38510); located in plasma membrane (sensu Gram-positive Bacteria)
   follows step 4, 5
9. a polyisoprenyl-major wall teichoic acid (B. subtilis 168) + ditrans,octacis-undecaprenyldiphospho-[(N-acetyl-β-D-glucosaminyl)-(1,4)-]-N-acetyl-α-D-muramoyl-L-alanyl-γ-D-glutamyl-meso-2,6-diaminopimeloyl-D-alanyl-D-alanine + H2O => a peptidoglycan-major wall teichoic acid complex (B. subtilis 168) + di-trans,octa-cis-undecaprenyl phosphate + di-trans,octa-cis-undecaprenyl diphosphate + 2 H+ (EC 2.7.8.M1; TEICHOICSYN8-RXN)
   enzyme: polyisoprenyl-major teichoic acid--peptidoglycan teichoic acid transferase [Bacillus subtilis], encoded by tagT (BSU35840), tagV (BSU35520), tagU (BSU35650); cofactors: Mg2+; located in plasma membrane (sensu Gram-positive Bacteria)
10. UDP-N-acetyl-α-D-glucosamine + di-trans,octa-cis-undecaprenyl phosphate => N-acetyl-α-D-glucosaminyldiphospho-ditrans,octacis-undecaprenol + UMP (EC 2.7.8.33; GLCNACPTRANS-RXN)
   enzyme: UDP-N-acetylglucosamine—undecaprenyl-phosphate N-acetylglucosaminephosphotransferase [Bacillus subtilis], encoded by tagO (BSU35530); inhibited by a tunicamycin; located in plasma membrane (sensu Gram-positive Bacteria)
   enzyme: UDP-N-acetylglucosamine—undecaprenyl-phosphate N-acetylglucosaminephosphotransferase [Escherichia coli], encoded by rfe (b3784); cofactors: Mg2+; activated by CHAPS; inhibited by a tunicamycin; located in inner membrane (sensu Gram-negative Bacteria), cell wall (sensu Gram-negative Bacteria)
   enzyme: UDP-N-acetylglucosamine—undecaprenyl-phosphate N-acetylglucosaminephosphotransferase [Staphylococcus aureus], encoded by tarO (X5EH87); inhibited by a tunicamycin
   enzyme: undecaprenyl-phosphate N-acetylglucosaminyl 1-phosphate transferase [Bacillus subtilis], encoded by tarO (Q3V4K4); inhibited by a tunicamycin
   enzyme: UDP-N-acetylglucosamine—undecaprenyl-phosphate N-acetylglucosaminephosphotransferase, gene not recorded
   enzyme: UDP-N-acetylglucosamine-undecaprenyl-phosphate N-acetylglucosaminephosphotransferase [Escherichia coli], encoded by wecA
11. UDP-N-acetyl-α-D-glucosamine <=> UDP-N-acetyl-α-D-mannosamine (EC 5.1.3.14; UDPGLCNACEPIM-RXN)
   enzyme: UDP-N-acetylglucosamine 2-epimerase [Bacillus subtilis], encoded by mnaA (B7ZDM2)
   enzyme: UDP-N-acetyl glucosamine 2-epimerase [Staphylococcus aureus], encoded by mnaA (Q9REV4); inhibited by a tunicamycin
   enzyme: UDP-N-acetylglucosamine 2-epimerase [Escherichia coli], encoded by wecB (b3786); activated by UDP-N-acetyl-α-D-glucosamine; located in cytosol
   enzyme: UDP-N-acetylglucosamine 2-epimerase [Bacillus subtilis], encoded by mnaA (BSU35660); located in cytosol
12. UDP-N-acetyl-α-D-mannosamine + N-acetyl-α-D-glucosaminyldiphospho-ditrans,octacis-undecaprenol => ManNAc-GlcNAc-PP-undecaprenol + UDP + H+ (EC 2.4.1.187; TEICHOICSYN2-RXN)
   enzyme: N-acetylglucosaminyldiphosphoundecaprenol N-acetyl-β-D-mannosaminyltransferase [Staphylococcus aureus], encoded by tarA (SAOUHSC_00640)
   enzyme: UDP-N-acetylmannosamine transferase [Bacillus subtilis], encoded by tagA (BSU35750); located in cell wall (sensu Gram-positive Bacteria), extracellular space
   enzyme: N-acetylglucosaminyldiphosphoundecaprenol N-acetyl-β-D-mannosaminyltransferase [Bacillus subtilis], encoded by tarA (BSUW23_17555)
   follows step 10

Genes (22): tarD, tagD, tagB, tarB, tagF, tarF, tagE, dltA, astC, dltD, dltB, tagT, tagV, tagU, tagO, rfe, tarO, wecA, mnaA, wecB, tarA, tagA

Identifier: TEICHOICACID-PWY
Synonyms: major teichoic acid biosynthesis; glycerol teichoic acid biosynthesis
Pathway class: Teichoic Acid Biosynthesis
Linked pathways: UDP-N-acetyl-α-D-glucosamine -> UDP-N-acetyl-D-glucosamine biosynthesis I
Expected taxonomic range: Bacillota
Key reactions: teichoic acid poly(glycerol phosphate) polymerase
